RHEA:26140: 2,5-diamino-6-(1-D-ribitylamino)pyrimidin-4(3H)-one 5'-phosphate + H2O + H(+) = 5-amino-6-(5-phospho-D-ribitylamino)uracil + NH4(+)

Left side:
- 2,5-diamino-6-(1-D-ribitylamino)pyrimidin-4(3H)-one 5'-phosphate [2,5-diamino-6-(1-D-ribitylamino)pyrimidin-4(3H)-one 5'-phosphate(2−)]: CHEBI:58890; formula C9H16N5O8P, charge -2; SMILES Nc1nc(NC[C@H](O)[C@H](O)[C@H](O)COP(=O)([O-])[O-])c(N)c(=O)[nH]1
- H2O [water]: CHEBI:15377; formula H2O, charge 0; SMILES O
- H(+) [hydron]: CHEBI:15378; formula H, charge 1; SMILES [H+]
Right side:
- 5-amino-6-(5-phospho-D-ribitylamino)uracil [5-amino-6-(5-phosphoribitylamino)uracil(2−)]: CHEBI:58421; formula C9H15N4O9P, charge -2; SMILES Nc1c(NC[C@H](O)[C@H](O)[C@H](O)COP(=O)([O-])[O-])[nH]c(=O)[nH]c1=O
- NH4(+) [ammonium]: CHEBI:28938; formula H4N, charge 1; SMILES [NH4+]
Reaction SMILES (left to right): NC1=NC(NC[C@H](O)[C@H](O)[C@H](O)COP(=O)([O-])[O-])=C(N)C(=O)N1.[H]O[H].[H+]>>NC1=C(NC[C@H](O)[C@H](O)[C@H](O)COP(=O)([O-])[O-])NC(=O)NC1=O.[H][N+]([H])([H])[H]
Status: approved, chemically balanced.

Literature: PMID:11889103, PMID:16730025
